One subsystem of Ankrah2021 - Genome scale metabolic model of Drosophila gut microbe Acetobacter fabarum (BioModels MODEL2002040002), a genome-scale metabolic model of Acetobacter fabarum: 11 reactions and 2 genes.

- Acetoacetate + ATP + CoA -> Acetoacetyl-CoA + AMP + Diphosphate in the cytoplasm. Acetoacetyl-CoA:acetate CoA-transferase (EC 6.2.1.3), encoded by HK20_11110 or HK20_04915.
- ATP [cytoplasm] + CoA [cytoplasm] + Decanoate (n-C10:0) [periplasm] + H+ [periplasm] -> AMP [cytoplasm] + Decanoyl-CoA (n-C10:0CoA) [cytoplasm] + H+ [cytoplasm] + Diphosphate [cytoplasm]. Fatty-acid-CoA ligase (decanoate transport via vectoral Co-A coupling) (EC 6.2.1.3), encoded by HK20_11110 or HK20_04915.
- ATP [cytoplasm] + CoA [cytoplasm] + Dodecanoate (n-C12:0) [periplasm] + H+ [periplasm] -> AMP [cytoplasm] + Dodecanoyl-CoA (n-C12:0CoA) [cytoplasm] + H+ [cytoplasm] + Diphosphate [cytoplasm]. Fatty-acid-CoA ligase (dodecanoate transport via vectoral Co-A coupling) (EC 6.2.1.3), encoded by HK20_11110 or HK20_04915.
- ATP [cytoplasm] + CoA [cytoplasm] + H+ [periplasm] + tetradecanoate (n-C14:0) [periplasm] -> AMP [cytoplasm] + H+ [cytoplasm] + Diphosphate [cytoplasm] + Tetradecanoyl-CoA (n-C14:0CoA) [cytoplasm]. Fatty-acid-CoA ligase (tetradecanoate transport via vectoral Co-A coupling) (EC 6.2.1.3), encoded by HK20_11110 or HK20_04915.
- ATP [cytoplasm] + CoA [cytoplasm] + H+ [periplasm] + tetradecenoate (n-C14:1) [periplasm] -> AMP [cytoplasm] + H+ [cytoplasm] + Diphosphate [cytoplasm] + Tetradecenoyl-CoA (n-C14:1CoA) [cytoplasm]. Fatty-acid-CoA ligase (tetradecenoate transport via vectoral Co-A coupling) (EC 6.2.1.3), encoded by HK20_11110 or HK20_04915.
- ATP [cytoplasm] + CoA [cytoplasm] + H+ [periplasm] + Hexadecanoate (n-C16:0) [periplasm] -> AMP [cytoplasm] + H+ [cytoplasm] + Palmitoyl-CoA (n-C16:0CoA) [cytoplasm] + Diphosphate [cytoplasm]. Fatty-acid-CoA ligase (hexadecanoate transport via vectoral Co-A coupling) (EC 6.2.1.3), encoded by HK20_11110 or HK20_04915.
- ATP [cytoplasm] + CoA [cytoplasm] + H+ [periplasm] + Hexadecenoate (n-C16:1) [periplasm] -> AMP [cytoplasm] + H+ [cytoplasm] + Hexadecenoyl-CoA (n-C16:1CoA) [cytoplasm] + Diphosphate [cytoplasm]. Fatty-acid-CoA ligase (hexadecenoate transport via vectoral Co-A coupling) (EC 6.2.1.3), encoded by HK20_11110 or HK20_04915.
- ATP [cytoplasm] + CoA [cytoplasm] + H+ [periplasm] + octadecanoate (n-C18:0) [periplasm] -> AMP [cytoplasm] + H+ [cytoplasm] + Diphosphate [cytoplasm] + Stearoyl-CoA (n-C18:0CoA) [cytoplasm]. Fatty-acid-CoA ligase (octadecanoate transport via vectoral Co-A coupling) (EC 6.2.1.3), encoded by HK20_11110 or HK20_04915.
- ATP [cytoplasm] + CoA [cytoplasm] + H+ [periplasm] + octadecenoate (n-C18:1) [periplasm] -> AMP [cytoplasm] + H+ [cytoplasm] + Octadecenoyl-CoA (n-C18:1CoA) [cytoplasm] + Diphosphate [cytoplasm]. Fatty-acid-CoA ligase (octadecenoate transport via vectoral Co-A coupling) (EC 6.2.1.3), encoded by HK20_11110 or HK20_04915.
- ATP [cytoplasm] + CoA [cytoplasm] + H+ [periplasm] + Hexanoate (n-C6:0) [periplasm] -> AMP [cytoplasm] + H+ [cytoplasm] + Hexanoyl-CoA (n-C6:0CoA) [cytoplasm] + Diphosphate [cytoplasm]. Fatty-acid-CoA ligase (hexanoate transport via vectoral Co-A coupling) (EC 6.2.1.3), encoded by HK20_11110 or HK20_04915.
- ATP [cytoplasm] + CoA [cytoplasm] + H+ [periplasm] + octanoate (n-C8:0) [periplasm] -> AMP [cytoplasm] + H+ [cytoplasm] + Octanoyl-CoA (n-C8:0CoA) [cytoplasm] + Diphosphate [cytoplasm]. Fatty-acid-CoA ligase (octanoate transport via vectoral Co-A coupling) (EC 6.2.1.3), encoded by HK20_11110 or HK20_04915.

Genes: HK20_11110, HK20_04915

Subsystem: Fatty acid biosynthesis